iron-siderophore transport system permease protein
KEGG ortholog K23187
Symbol: fepG, fagB, cchD, desG

[Pathways]
  ABC transporters (map02010)

[Functional classification]
  KEGG Orthology (KO) > Brite Hierarchies > Protein families: signaling and cellular processes > Transporters
  Transporters > ABC transporters, prokaryotic type > Metallic cation, iron-siderophore and vitamin B12 transporters > Iron-siderophore transporter

[Genes in model organisms]
  Escherichia coli K-12 MG1655: fepG
  Pseudomonas aeruginosa PAO1: fepG

[Cross-references]
  COG: COG4779
  TC: 3.A.1.14

[References]
  Shea CM and McIntosh MA. Nucleotide sequence and genetic organization of the ferric enterobactin transport system: homology to other periplasmic binding protein-dependent systems in Escherichia coli. Mol Microbiol 5:1415-28 (1991) PMID:1838574
  Billington SJ et al. Identification and role in virulence of putative iron acquisition genes from Corynebacterium pseudotuberculosis. FEMS Microbiol Lett 208:41-5 (2002) doi:10.1111/j.1574-6968.2002.tb11058.x
  Barona-Gomez F et al. Multiple biosynthetic and uptake systems mediate siderophore-dependent iron acquisition in Streptomyces coelicolor A3(2) and Streptomyces ambofaciens ATCC 23877. Microbiology 152:3355-66 (2006) doi:10.1099/mic.0.29161-0
  Getsin I et al. Comparative genomics of transport proteins in developmental bacteria: Myxococcus xanthus and Streptomyces coelicolor. BMC Microbiol 13:279 (2013) doi:10.1186/1471-2180-13-279
